1-O-alkyl-glycero-3-phosphoglycerol
===================================

SwissLipids class SLM:000508804.
Abbreviation: LPG(O-)
Synonyms: Lysophosphatidylglycerol(O-)
Parent class: Monoalkylglycerophosphoglycerol
Formula: C6H13O8PR
SMILES: *OCC(COP(OCC(CO)O)(=O)[O-])O
ChEBI: CHEBI:132533
Subclasses: 1-O-alkyl-sn-glycero-3-phospho-(1'-sn-glycerol)
Lipid structures in the class: 16